microRNA: hsa-miR-6728-5p
Species: Mus musculus
Database: miRTarBase
Content: experimentally tested microRNA to target interactions; genes are those of the organism named

Weak evidence from HITS-CLIP聽, PMID 24038734 (1):
Pxdn
